AFG1 (SGD:S000000778)
Organism: Saccharomyces cerevisiae S288C
Type: Gene Ontology causal activity model

Annotated activities:
- AFG1 acts in mitochondrial protein quality control [mutant phenotype: PMID 17430883]
- AFG1 acts in cellular response to oxidative stress [mutant phenotype: PMID 17430883]
- AFG1 has no recorded molecular function [no data found: GO_REF:0000015]
Other statements:
- AFG1 (located in mitochondrial inner membrane) [direct assay: PMID 17430883]
- AFG1 (located in mitochondrion) [high throughput direct assay: PMID 14562095]